Organism: Clostridium bolteae ATCC BAA-613
Source: RegPrecise 3
Regulator type: RNA regulatory element
Size: 1 genes in 1 operons
Method: comparative genomics reconstruction; positions are relative to the first gene's start codon

Regulated operons:
- rpsO. Element: CTGGTGACTCCAGCC... at -62 (score 20.5). Genes: rpsO (CLOBOL_05362): SSU ribosomal protein S15p (S13e).

Regulon: S15 regulon
Biological process: Ribosome biogenesis
Regulator family: RF00114
Regulog: S15 - Clostridiaceae
